Pathway figure: Uncovering the assembly pathway of human ribosomes and its emerging links to disease
Paper: Uncovering the assembly pathway of human ribosomes and its emerging links to disease. Katherine E Bohnsack, et al. EMBO J. 2019 Jul 1;38(13):e100278. PMC6600647, F4
Possible Homo sapiens genes, matched automatically to the figure's text: RPL5, RPL11, RRS1

Caption: (A) Model of synthesis and assembly of the 5S RNP from 5S rRNA and ribosomal proteins RPL5 (uL18) and RPL11 (uL5), and 5S RNP integration into the pre‐LSU. (B) Upon nucleolar stress (e.g. in ribosomopathies), 5S RNP integration into the pre‐LSU is decreased and 5S RNP accumulates in the nucleoplasm, where it binds the E3 ubiquitin ligase HDM2. This impedes association of HDM2 with p53, promoting p53 stabilisation and inhibiting cell proliferation.
